Reaction: reduced [NADPH--hemoprotein reductase] (MNXM1090405) + a C27-steroid (MNXM1376286) + O2 (MNXM735438) = oxidized [NADPH--hemoprotein reductase] (MNXM1090406) + a (22S)-22-hydroxy C27-steroid (MNXM1376287) + H2O (WATER)
Not balanced or not checked.
Compounds:
- reduced [NADPH--hemoprotein reductase] (MNXM1090405; rheaG:11964)
- a C27-steroid (MNXM1376286; chebi:188919), C27H48, charge 0, SMILES CC(C)CCCC(C)C1CCC2C3CCC4CCCCC4(C)C3CCC12C
- O2 (MNXM735438; chebi:15379), O2, charge 0, SMILES O=O
- oxidized [NADPH--hemoprotein reductase] (MNXM1090406; rheaG:11965)
- a (22S)-22-hydroxy C27-steroid (MNXM1376287; chebi:188920), C27H48O, charge 0, SMILES CC(C)CC[C@H](O)C(C)C1CCC2C3CCC4CCCCC4(C)C3CCC21C
- H2O (WATER; mnx:WATER), H2O, charge 0, SMILES [H]O[H]

The same reaction in each source database:
- Rhea: a C27-steroid + reduced [NADPH--hemoprotein reductase] + O2 = a (22S)-22-hydroxy C27-steroid + oxidized [NADPH--hemoprotein reductase] + H2O + H(+)

Names: steroid 22S-hydroxylase
EC numbers: 1.14.14.178 (steroid 22S-hydroxylase)
Source identifiers: Rhea 70059
MetaNetX MNXR201376
